Pantothenic Acid
Danio rerio, Comparative Toxicogenomics Database, MeSH D010205

Effects on cell and tissue processes:
- [[Polypropylenes results in increased abundance of Microplastics] which affects metabolic process] which results in decreased abundance of Pantothenic Acid, in Intestines (PMID 39288879)
